# hsa-miR-425-5p

Organism: Homo sapiens
Source: miRTarBase
Content: experimentally tested microRNA to target interactions; genes are those of the organism named

Repressed targets with strong evidence (11):
- BTK (Bruton tyrosine kinase): ChIP-seq, Immunoblot, Luciferase reporter assay, Western blot (site GGCAAGAAUGAAAUGGUGUCAUA); PMID 27756747
- PDCD10 (programmed cell death 10): Luciferase reporter assay (site 5'...AAUUUACGCCUUAAUGUGUCAUU...3'); Luciferase reporter assay, Western blot (site AAUUUACGCCUUAAUGUGUCAUU, AAUUUACGCCUUAAUCTCACAUU); PMID 27132035, 26647742
- TGFB1 (transforming growth factor beta 1): Luciferase reporter assay, Western blotting, Immunofluorescence, qRT-PCR; PMID 33073700
- SMAD2 (SMAD family member 2): Luciferase reporter assay, qRT-PCR, Western blot (site CTTACTTCCCTATGTTGTCATAG, CTTACTTCCCTATGTACAGTAAG); PMID 26674378
- KDM6A (lysine demethylase 6A): Western blotting, Luciferase reporter assay, qRT-PCR; PMID 31934088
- CCND1 (cyclin D1): Luciferase reporter assay, Microarray, qRT-PCR, Western blot; PMID 23174883
- THRB (thyroid hormone receptor beta): Luciferase reporter assay, Real time PCR; PMID 24849932
- FGFR3 (fibroblast growth factor receptor 3): Luciferase reporter assay, Microarray, qRT-PCR, Western blot; PMID 23174883
- MAFB (MAF bZIP transcription factor B): Luciferase reporter assay, Microarray, qRT-PCR, Western blot; PMID 23174883
- PTEN (phosphatase and tensin homolog): ChIP-seq, Luciferase reporter assay, qRT-PCR, Western blot (site aaAAAGGUUGUGUAGCUGUGUCAUg, aaAAAGGUUGUGUAGCUGUGUAGCg); ChIP-seq, Luciferase reporter assay, qRT-PCR, Western blot; PMID 24571667, 32838785, 31638259
- TACC3 (transforming acidic coiled-coil containing protein 3): Luciferase reporter assay, Microarray, qRT-PCR, Western blot; PMID 23174883

Weak evidence from CLASH, PMID 23622248 (48):
DPYSL2, RABL6, CRKL, RRM2, CAND1, FOXK2, WDR6, BAZ2A, TXN2, HSP90AA1, EIF3G, VPS39, WASF2, ZNF148, ZBTB10, SNRNP200, SMARCD1, PRR13, RUFY2, SLC25A3, PPRC1, PLOD2, KIFAP3, CLU, INPP5E,
DENR, ZBTB21, GNB5, PPAT, PDZD8, ARIH1, GSK3B, MED22, EIF3C, ASCC3, RUSC1, CKS1B, NADK, CCDC144NL, THOP1, IGSF1, PSMD8, LRP11, NPNT, COPS7B, ATP5MK, QKI, RPS28

Weak evidence from HITS-CLIP, PMID 19536157 (4):
- FAM114A1 (family with sequence similarity 114 member A1)
- INSYN2B (inhibitory synaptic factor family member 2B)
- SDHAF2 (succinate dehydrogenase complex assembly factor 2)
- ZHX3 (zinc fingers and homeoboxes 3)

Weak evidence from HITS-CLIP, PMID 23313552 (3):
CYB561, SPPL2A, TNFRSF10B

Weak evidence from HITS-CLIP, PMID 23706177 (1):
- MDM2 (MDM2 proto-oncogene)

Weak evidence from HITS-CLIP, PMID 23824327 (7):
- PNMA8A (PNMA family member 8A)
- CERS6 (ceramide synthase 6)
- PLXNA3 (plexin A3)
- ACACB (acetyl-CoA carboxylase beta)
- TTC39B (tetratricopeptide repeat domain 39B)
- SHROOM1 (shroom family member 1)
- ORMDL2 (ORMDL sphingolipid biosynthesis regulator 2)

Weak evidence from HITS-CLIP, PMID 27418678 (1):
COX6B1

Weak evidence from HITS-CLIP, PMID 28735896 (2):
CSNK1G1 MET

Weak evidence from PAR-CLIP, PMID 20371350 (4):
- CREBZF (CREB/ATF bZIP transcription factor)
- FOXJ3 (forkhead box J3)
- RPS21 (ribosomal protein S21)
- SLC16A1 (solute carrier family 16 member 1)

Weak evidence from PAR-CLIP, PMID 21572407 (6):
- E2F3 (E2F transcription factor 3)
- OCRL (OCRL inositol polyphosphate-5-phosphatase)
- SYNCRIP (synaptotagmin binding cytoplasmic RNA interacting protein)
- NRAS (NRAS proto-oncogene, GTPase)
- EPM2AIP1 (EPM2A interacting protein 1)
- MAP3K5 (mitogen-activated protein kinase kinase kinase 5)

Weak evidence from PAR-CLIP, PMID 22012620 (5):
- SOD2 (superoxide dismutase 2)
- LDHD (lactate dehydrogenase D)
- PLSCR4 (phospholipid scramblase 4)
- SIGLEC14 (sialic acid binding Ig like lectin 14)
- FRY (FRY microtubule binding protein)

Weak evidence from PAR-CLIP, PMID 22100165 (1):
- SPRED1 (sprouty related EVH1 domain containing 1)

Weak evidence from PAR-CLIP, PMID 23446348 (3):
GAN RPL7L1 STMN1

Weak evidence from PAR-CLIP, PMID 23592263 (12):
SH3PXD2A CDC25B RAB31 RBM8A YARS1 EOGT LDHA EXOG FOXN3 RNF168 ATP5MC3 AFF4

Weak evidence from PAR-CLIP, PMID 24398324 (2):
PPP4R3A, ZC3H11A

Weak evidence from PAR-CLIP, PMID 26701625 (2):
HDGF, MYPN

Weak evidence from PAR-CLIP, PMID 27292025 (4):
SSX2, SSX2B, ZBTB34, ZNF18

Weak evidence from Sequencing, PMID 20371350 (30):
- CELF2 (CUGBP Elav-like family member 2)
- DICER1 (dicer 1, ribonuclease III)
- MAP2K6 (mitogen-activated protein kinase kinase 6)
- FAM89A (family with sequence similarity 89 member A)
- SFT2D1 (SFT2 domain containing 1)
- ZNF805 (zinc finger protein 805)
- PABIR2 (PABIR family member 2)
- KAT6A (lysine acetyltransferase 6A)
- YRDC (yrdC N6-threonylcarbamoyltransferase domain containing)
- ZNF700 (zinc finger protein 700)
- MIDN (midnolin)
- BIRC5 (baculoviral IAP repeat containing 5)
- PIP4K2A (phosphatidylinositol-5-phosphate 4-kinase type 2 alpha)
- TAOK1 (TAO kinase 1)
- SHCBP1 (SHC binding and spindle associated 1)
- LCOR (ligand dependent nuclear receptor corepressor)
- PPP1R15B (protein phosphatase 1 regulatory subunit 15B)
- BCOR (BCL6 corepressor)
- MED4 (mediator complex subunit 4)
- AP3D1 (adaptor related protein complex 3 subunit delta 1)
- DHCR7 (7-dehydrocholesterol reductase)
- MZT1 (mitotic spindle organizing protein 1)
- ZNF417 (zinc finger protein 417)
- GET1 (guided entry of tail-anchored proteins factor 1)
- PPP2CB (protein phosphatase 2 catalytic subunit beta)
- GPRASP3 (G protein-coupled receptor associated sorting protein family member 3)
- PABIR1 (PP2A Aalpha (PPP2R1A) and B55A (PPP2R2A) interacting phosphatase regulator 1)
- BEX4 (brain expressed X-linked 4)
- DDX6 (DEAD-box helicase 6)
- LRRC40 (leucine rich repeat containing 40)
